A lipid-related gene of Homo sapiens (LIPID MAPS Proteome Database).

EC Number: 1.3.99.-
Summary: This gene encodes a member of the acyl-CoA dehydrogenase family of enzymes (ACADs), which participate in the beta-oxidation of fatty acids in mitochondria. The encoded enzyme contains a hydrolase domain at the N-terminal portion, a serine/threonine protein kinase catlytic domain in the central region, and a conserved ACAD domain at the C-terminus. Several alternatively spliced transcript variants of this gene have been described, but the full-length nature of some of these variants has not been determined. [provided by RefSeq, Nov 2008]
Catalytic Activity: Acyl-CoA + acceptor = 2,3-dehydroacyl-CoA + reduced acceptor.
Cofactor: Name=FAD; Xref=ChEBI
Function: Acyl-CoA dehydrogenase only active with R- and S-2- methyl-C15-CoA.
Similarity: Belongs to the acyl-CoA dehydrogenase family.
Tissue Specificity: Widely expressed with highest expression in fetal brain, followed by heart, muscle, kidney and adult brain. Expression levels varying from isoform to isoform.
GO function: acyl-CoA dehydrogenase activity (IEA); flavin adenine dinucleotide binding (IEA); hydrolase activity (IEA); transferase activity, transferring phosphorus-containing groups (IEA)
GO component: mitochondrion (NAS)
Domains: Acyl-CoA dehydrogenase/oxidase C-terminal; Acyl-CoA dehydrogenase/oxidase, N-terminal; Acyl-CoA dehydrogenase/oxidase, N-terminal and middle domain; Acyl-CoA oxidase/dehydrogenase, central domain; Aminoglycoside phosphotransferase; HAD hydrolase, subfamily IA; HAD-like domain; Phosphoglycolate phosphatase, domain 2; Predicted HAD-superfamily phosphatase, subfamily IA/Epoxide hydrolase, N-terminal; Protein kinase-like domain

Together, these records describe ACAD10, acyl-CoA dehydrogenase family, member 10 (Homo sapiens).